# cytochrome o ubiquinol oxidase subunit II
KEGG ortholog K02297
Symbol: cyoA
EC: 7.1.1.3

[Reactions catalysed]
- 2 Ubiquinol + Oxygen + 8 H+ <=> 2 Ubiquinone + 2 H2O + 8 H+ (R11335)
- 2 Hydroquinone + Oxygen + 8 H+ <=> 2 Quinone + 2 H2O + 8 H+ (R13247)

[Pathways]
- Oxidative phosphorylation (map00190)
- Metabolic pathways (map01100)

[Modules]
- Cytochrome o ubiquinol oxidase (M00417)

[Functional classification]
- Enzymes > 7. Translocases > 7.1  Catalysing the translocation of protons > 7.1.1  Linked to oxidoreductase reactions > 7.1.1.3  ubiquinol oxidase (H+-transporting)

[Genes in model organisms]
- Escherichia coli K-12 MG1655: cyoA
- Pseudomonas aeruginosa PAO1: cyoA

[Cross-references]
- COG: COG1622
- GO: 0008827 0009486 0016682
- TC: 3.D.4.5

[References]
- Chepuri V et al. The sequence of the cyo operon indicates substantial structural similarities between the cytochrome o ubiquinol oxidase of Escherichia coli and the aa3-type family of cytochrome c oxidases. J Biol Chem 265:11185-92 (1990) PMID:2162835
